Pathway figure: Representative diagram of lipid metabolism changes in diverse CVDs
Paper: Lipid droplet-associated proteins: Roles in cardiovascular diseases. Zhongyang Yu, et al. J Lipid Res. 2026 May;67(5). PMC13122323, F1

Caption: A representative diagram of lipid metabolism changes in diverse CVDs. Lipid metabolism plays different roles in CVDs. In atherosclerosis, free fatty acid (FFA) in plasma can induce NO deficiency in the endothelium and thereby contribute to endothelial dysfunction. In the meanwhile, macrophages can absorb low-density lipoprotein (LDL) and then transform into foam cells, which promotes the progression of atherosclerosis. For cardiomyopathy, excessive fatty acid oxidation in cardiomyocytes promotes the production of ROS in mitochondria. Similarly, increased myocardial fatty acid oxidation can lead to cell death such as apoptosis, necrosis, and ferroptosis during ischemic heart diseases. Excessive fatty acid oxidation can also lead to heart failure via reactive oxygen species (ROS) related pathways. During cardiac arrhythmias like atrial fibrillation (AF), consistent arrhythmia is criminal for ketone production in mitochondria and ATP decrease, and in return aggravates the development of arrhythmia
